Possible Homo sapiens genes, matched automatically to the figure's text: TLR6, TLR3, CAD, TNFAIP3, MYD88, LGR4, RIOK3, PSMD10, TLR4, BIRC2, BIRC3, BIRC7

Caption: Defence-related genes in various cellular locations are differentially expressed in response to infection by Vibrio coralliilyticus and pre-treatment of the probiotic combination at 18 hours post-fertilization in C. gigas larvae. The arrows represent either an increase or decrease in gene expression caused by the exposure to the probiotic combination alone, V. coralliilyticus alone, V. coralliilyticus in addition to the probiotic treatment, or all three bacterial treatment groups. Pattern recognition receptors bind to the bacteria, sending an inflammatory signal through the NF-kB and toll-like signalling cascades. The activated NF-kB transcription factor leads to the production of cytokines, antimicrobial peptides, and immune effectors. Meanwhile, the tumour necrosis factor alpha-induced protein 3-like prevents activation of NF-kB transcription by inhibiting upstream signalling. The 26S proteasome non-ATPase regulatory subunit 10 binds to the NF-kB transcription factor and retains it in the cytosol as a negative regulator of the NF-kB signalling pathway. Additionally, the serine/threonine-protein kinase RIO3 inhibits NF-kB transcription, regulating inflammatory signalling. The immune effector serine protease inhibitor Cvsi2 directly interacts with endocytosed bacteria. Cell-surface mucins are produced and used as an inflammatory barrier of the cell. Apoptosis is enabled by the cell death-inducing p53-target protein 1 but inhibited by the baculoviral IAP repeat-containing proteins 2, 3, and 7.
Paper: Immunomodulatory effects of a probiotic combination treatment to improve the survival of Pacific oyster (Crassostrea gigas) larvae against infection by Vibrio coralliilyticus . Jennifer Hesser, et al. Front Immunol. 2024;15:1380089. PMC11033467, F5
Pathway figure: Immunomodulatory effects of a probiotic combination treatment to improve the survival of Pacific oyster (Crassostrea gigas) larvae against infection by Vibrio coralliilyticus
